MNXR191716: tryptophan 2'-dioxygenase

Reaction: indole-3-ethanol + O2 + H2O = H2O2 + (indol-3-yl)glycol
Mass and charge balanced.
Compounds:
- indole-3-ethanol (MNXM1686; chebi:17890), C10H11NO, charge 0, SMILES OCCC1=CNC2=C1C=CC=C2
- O2 (MNXM735438; chebi:15379), O2, charge 0, SMILES O=O
- H2O (WATER; mnx:WATER), H2O, charge 0, SMILES [H]O[H]
- H2O2 (MNXM732620; chebi:16240), H2O2, charge 0, SMILES [H]OO[H]
- (indol-3-yl)glycol (MNXM8732; metacycM:INDOLE-3-GLYCOL), C10H11NO2, charge 0, SMILES OC[C@H](O)C1=CNC2=C1C=CC=C2
EC numbers: 1.13.99.3 (tryptophan 2'-dioxygenase)

The same reaction in each source database:
- MetaCyc RXN-5423: (indol-3-yl)ethanol + dioxygen + H2O => (indol-3-yl)glycol + hydrogen peroxide
